mec-5
Organism: Caenorhabditis elegans

Receptors in cell-cell communication lists:
mec-10 (Degenerin mec-10): listed by Armingol 2022; Mechanosensory mechanism; ecm-component; ECM protein to DEG/ENaC channel (receptor of ECM mec proteins); literature supported
mec-4 (Degenerin mec-4): listed by Armingol 2022; Mechanosensory mechanism; ecm-component; ECM protein to DEG/ENaC channel (receptor of ECM mec proteins); literature supported